Organism: Candida albicans SC5314
Source: YEASTRACT+
Targets: 9 genes: 0 with DNA binding evidence, 9 with expression evidence, 0 with both
Sign: positive means that the factor raises the gene's expression

Northern blot - wt vs TF mutant (indirect evidence; PMID 17369441). Strain SC5314. Condition: SD medium + 100 ?M ammonium. Genes positively regulated (1):
MEP1

Northern blot - wt vs TF mutant (indirect evidence; PMID 17950010). Strain SC5314. Condition: Minimal medium + 10 mM glutamine. Genes positively regulated (1):
GAP2

Northern blot - wt vs TF mutant (indirect evidence; PMID 17950010). Strain SC5314. Condition: Minimal medium + 10 mM proline. Genes positively regulated (3):
GAT1, GDH3, MEP2

GFP - wt vs TF mutant (indirect evidence; PMID 18547391). Strain SC5314. Condition: YCB-BSA-YE medium at 30oC. Genes positively regulated (4):
OPT1, OPT3, SAP2, STP1

Regulon: GLN3 regulon
Systematic name: C5_04280C_A
Product: nitrogen-responsive transcriptional regulator
